D-glucosaminate degradation (MetaCyc pathway; reactions matched in BKMS-react)

- protein-Npi-phosphohistidine-D-glucosaminate phosphotransferase (EC 2.7.1.203): [HPr protein]-Npi-phospho-L-histidine + 2-amino-2-deoxy-D-gluconate = 2-amino-2-deoxy-D-gluconate 6-phosphate + [HPr]-L-histidine
   note: natural substrates, protein
   ids: MetaCyc RXN-14729
- D-glucosaminate-6-phosphate ammonia-lyase (EC 4.3.1.29): 2-amino-2-deoxy-D-gluconate 6-phosphate = 2-dehydro-3-deoxy-6-phospho-D-gluconate + NH3
   note: natural substrates
   ids: MetaCyc RXN-14730; BRENDA BR50816
- 2-dehydro-3-deoxy-phosphogluconate aldolase (EC 4.1.2.14) [Escherichia coli K-12 eda; Bacillus subtilis subsp. subtilis str. 168 kdgA]; 2-dehydro-3-deoxyglucarate aldolase (EC 4.1.2.20) [Escherichia coli K-12 garL]; 2-dehydro-3-deoxy-D-gluconate aldolase (EC 4.1.2.51) [Escherichia coli K-12 yagE]; 2-dehydro-3-deoxy-phosphogluconate/2-dehydro-3-deoxy-6-phosphogalactonate aldolase (EC 4.1.2.55): 2-dehydro-3-deoxy-6-phospho-D-gluconate = pyruvate + D-glyceraldehyde 3-phosphate
   note: natural substrates
   ids: KEGG R05605; MetaCyc KDPGALDOL-RXN; BRENDA BR345,BS416125
Gene names in square brackets are Swiss-Prot proteins with that EC number.